Reaction: 2-methylpropanoate (MNXM1137660) + ATP (MNXM3) = ADP (MNXM40333) + 2-methylpropanoyl phosphate (MNXM4296)
Mass and charge balanced.
Compounds:
- 2-methylpropanoate (MNXM1137660; chebi:48944), C4H7O2, charge -1, SMILES CC(C)C(=O)[O-]
- ATP (MNXM3; chebi:30616), C10H12N5O13P3, charge -4, SMILES NC1=NC=NC2=C1N=CN2[C@@H]1O[C@H](COP(=O)([O-])OP(=O)([O-])OP(=O)([O-])[O-])[C@@H](O)[C@H]1O
- ADP (MNXM40333; chebi:456216), C10H12N5O10P2, charge -3, SMILES NC1=NC=NC2=C1N=CN2[C@@H]1O[C@H](COP(=O)([O-])OP(=O)([O-])[O-])[C@@H](O)[C@H]1O
- 2-methylpropanoyl phosphate (MNXM4296; chebi:58131), C4H7O5P, charge -2, SMILES CC(C)C(=O)OP(=O)([O-])[O-]

The same reaction in each source database:
- KEGG: ATP + 2-Methylpropanoate <=> ADP + 2-Methylpropanoyl phosphate
- MetaCyc: isobutanoate + ATP <=> 2-methylpropanoyl phosphate + ADP
- Rhea: 2-methylpropanoate + ATP = 2-methylpropanoyl phosphate + ADP
- SABIO-RK: ATP + Isobutanoate = ADP + 2-Methylpropanoyl phosphate
- ModelSEED: ATP + Isobutyrate = ADP + 2-Methylpropionyl phosphate

Names: ATP:branched-chain-fatty-acid 1-phosphotransferase; R04002; branched-chain-fatty-acid kinase; isobutyrate kinase; butyrate kinase
EC numbers: 2.7.2.14 (branched-chain-fatty-acid kinase); 2.7.2.7 (butyrate kinase)
Source identifiers: KEGG R04002, MetaCyc BRANCHED-CHAIN-FATTY-ACID-KINASE-RXN, Rhea 24156, SABIO-RK 3737, ModelSEED rxn02812
MetaNetX MNXR108581
